# Peginesatide
KEGG drug group DG00178

Members
* D09946  Peginesatide (USAN/INN)
* D09947  Peginesatide acetate (JAN/USAN)

Comment
* ATC code: B03XA04
